Organism: Sporotrichum laxum ATCC 15155
Core enzymes: T3PKS

Genes, in cluster order
- Sl-pks2 (AMW87980.1; 408 aa, +): type III polyketide synthase Sl-PKS2

References: PMID 27023915, doi:10.1007/s00253-016-7444-5

The cluster makes spirolaxine (FunBGCs FBGC00504).